Organism: Homo sapiens

Regulation collected from pathway and interaction resources:
1. CHD8 (ATP-dependent chromatin remodeler CHD8) activates [this complex] [SIGNOR; PMID 20085832]

Intercellular roles and location: intracellular

Target: ASH2L+DPY30+RBBP5+SETD1A+SETD1B+WDR5
Identifier: complex of O15047_P61964_Q15291_Q9C005_Q9UBL3_Q9UPS6